SynGO synapse annotation of Gnaq
GO-CAM causal activity model. Organism: Rattus norvegicus.
Rationale: Figure 1: A series of synaptic biochemical fractions prepared from rat brain showed Gαq/11 (antibody that recognised GNAQ and GNA11) co-eluted in fractions with presynaptic marker proteins Munc-18 (STXBP1), synaptotagmin1 (SYT1), synapsin1 (SYN1), Bassoon (BSN). Various antibodies against G-proteins showed similar staining; Gαq, -Gαo, -Gαi and -Gβ (where the latter 2 were polyclonal/aspecific). Figure 6b, 7: pulldown of Gαq/11 within these biochemical fractions yields SYT1, SYN1, SNAP25 and Gβ (unknown which of GNB1-5). However, reverse-IP of synapsin did not yield Gαq while pulldown of Gβ did.. Experimental description: M&M: "The rat brain specimens were fractionated by differential centrifugation, essentially as described previously" antibody: anti-Gαq, -Gαo, -Gαi and -Gβ antibodies from Santa Cruz Biotechnology (Santa Cruz, CA, USA)
Gene products: Gnaq

Annotated activities:
1. activity of Gnaq [author statement without traceable support, cell fractionation, direct assay, immunodetection assay, qualitative western immunoblotting: PMID 17144906]
   occurs in: presynapse [PMID 17144906]